Pathway figure: Modulating dioxygenase and hydroperoxide isomerase (HPI) activity of LOX
Paper: Bacterial lipoxygenases for fatty acid oxyfunctionalization: advances and future directions. Ruth Chrisnasari, et al. Appl Microbiol Biotechnol. 2026 May 7;110(1). PMC13319228, F5

Caption: Modulating dioxygenase and hydroperoxide isomerase (HPI) activity of LOX. Activation of the non-heme iron cofactor of LOX by FAHP (typically generated through auto-oxidation) leads to the formation of an alkoxy-allylic or epoxy-allylic radical intermediate. In the presence of oxygen, these radical intermediates dissociate via an oxygen-dependent pathway to form an epoxy-allylic hydroperoxide, which is subsequently transformed into an epoxy-allylic ketone. The free ferric enzyme then catalyzes a dioxygenase reaction, converting PUFA into FAHP. LOX activation is a single-turnover event, meaning that once the enzyme is oxidized to its ferric form, it will remain in this form and no longer react with FAHPs. Under O₂-saturated conditions, both the oxygen-dependent dissociation of the radical intermediates and the dioxygenase reaction become more pronounced. Conversely, under O₂-limited conditions, the radical intermediate can be transformed into an epoxy alcohol or ketone by HPI activity, with the iron in LOX being regenerated to its ferrous state upon product release. When continuous regeneration of the ferrous enzyme occurs due to HPI activity, the FAHP produced by dioxygenase activity can enter the HPI cycle and be further transformed into either an epoxy alcohol or ketone (indicated by a dashed arrow). This figure is adopted from Chrisnasari et al. (2025b)
